Glyoxylate and dicarboxylate metabolism in Yarrowia lipolytica
Subsystem of iYali, a genome-scale metabolic model of Yarrowia lipolytica. It holds 10 reactions and 16 genes.

1. 2-methylcitrate synthase, EC 2.3.3.1
   H2O + oxaloacetate + propionyl-CoA => 2-methylcitrate + CoA + H+  (mitochondrion)
   Genes: YALI0E00638g or YALI0E02684g
   Evidence: PMID 16332871

2. citrate synthase, EC 2.3.3.1
   acetyl-CoA + H2O + oxaloacetate => citrate + CoA + H+  (mitochondrion)
   Genes: YALI0E00638g or YALI0E02684g
   Evidence: PMID 9140965
   Note: Reaction included due to orthology and bidirectional BLAST with S. cerevisiae gene, added by getModelFromHomology

3. citrate to cis-aconitate(3-), EC 4.2.1.3
   citrate <=> cis-aconitate + H2O  (mitochondrion)
   Genes: YALI0D09361g or YALI0E14949g
   Evidence: PMID 21623372

4. cis-aconitate(3-) to isocitrate, EC 4.2.1.3
   cis-aconitate + H2O <=> isocitrate  (mitochondrion)
   Genes: YALI0D09361g or YALI0E14949g
   Evidence: PMID 21623372

5. citrate synthase, peroxisomal, EC 2.3.3.16
   acetyl-CoA + H2O + oxaloacetate => citrate + CoA + H+  (peroxisome)
   Genes: YALI0E00638g or YALI0E02684g
   Evidence: PMID 10587442
   Note: Reaction included due to bidirectional BLAST with S. cerevisiae gene, added by getModelFromHomology

6. citrate to cis-aconitate(3-), cytoplasmic, EC 4.2.1.3
   citrate <=> cis-aconitate + H2O  (cytoplasm)
   Genes: YALI0D09361g or YALI0E14949g
   Evidence: PMID 15975908

7. cis-aconitate(3-) to isocitrate, EC 4.2.1.3
   cis-aconitate + H2O <=> isocitrate  (cytoplasm)
   Genes: YALI0D09361g or YALI0E14949g
   Evidence: PMID 15975908

8. isocitrate lyase, EC 4.1.3.1, 4.1.3.30
   isocitrate => glyoxylate + succinate  (cytoplasm)
   Genes: YALI0C16885g or YALI0F31999g

9. formate dehydrogenase, EC 1.2.1.2
   formate + NAD => CO2 + NADH  (cytoplasm)
   Genes: YALI0A12353g or YALI0B19976g or YALI0B22506g or YALI0C08074g or YALI0C14344g or YALI0E14256g or YALI0E15840g or YALI0F13937g or YALI0F15983g or YALI0F28765g
   Note: Reaction included due to bidirectional BLAST with S. cerevisiae gene, added by getModelFromHomology

10. methylisocitrate lyase, EC 4.1.3.30
   (2S,3R)-3-hydroxybutane-1,2,3-tricarboxylic acid => pyruvate + succinate  (mitochondrion)
   Genes: YALI0C16885g or YALI0F31999g
   Evidence: PMID 16332871

Genes: YALI0E00638g, YALI0E02684g, YALI0D09361g, YALI0E14949g, YALI0A12353g, YALI0B19976g, YALI0B22506g, YALI0C08074g, YALI0C14344g, YALI0E14256g, YALI0E15840g, YALI0F13937g, YALI0F15983g, YALI0F28765g, YALI0C16885g, YALI0F31999g